Simplified diagram depicting two major aspects of Pph metabolism predicted to be occurring within AWF media based on metabolic footprinting data
Early changes in apoplast composition associated with defence and disease in interactions between Phaseolus vulgaris and the halo blight pathogen Pseudomonas syringae Pv. phaseolicola. Brendan M. O'Leary, et al. Plant Cell Environ. 2016 Oct;39(10):2172-2184. PMC5026161, F7

Simplified diagram depicting two major aspects of Pph metabolism predicted to be occurring within AWF media based on metabolic footprinting data. In the first pathway, extracellular hydrolysis of sucrose by apoplastic invertases (Inv) provides the substrate for the periplasmic conversion of glucose to gluconate by membrane localized glucose dehydrogenase (Gcd) which in turn energizes the bacterial electron transport chain. Gluconate may be further oxidized to 2‐ketogluconate. The uptake of glucose, gluconate and 2‐ketogluconate provides substrates for the Entner–Doudoroff pathway. In the second pathway, uptake of preferred dicarboxylic acids provides the major carbon and nitrogen sources for the rapidly growing Pph populations. The excretion of pyruvate and 2‐oxoglutarate could represent metabolic endpoints which are because of the regulation of TCA cycle and associated enzymes; e.?g. possible inhibition of the pyruvate dehydrogenase (Pdc) and 2‐oxoglutarate dehydrogenase complexes. Transamination reactions from glutamate to create other amino acids would contribute to the production of 2‐oxoglutarate (not shown). The extracellular accumulation of pyruvate, 2‐oxoglutarate and gluconate appeared to be under the control of catabolite repression by the preferred dicarboxylic acids as indicated by dashed lines.
